glrR regulon
Escherichia coli K-12 MG1655, CoryneRegNet 7

Regulator gene: b2554, DNA-binding transcriptional activator GlrR

Activated targets (5):
Operon starting at b4725
  - rpoE (b2573), RNA polymerase sigma factor RpoE: experimental (RegulonDB)
  - rseA (b2572), anti-sigma-E factor RseA: experimental (RegulonDB)
  - rseB (b2571), anti-sigma factor stabilizing protein RseB: experimental (RegulonDB)
  - rseC (b2570), regulatory protein RseC: experimental (RegulonDB)
  - rseD (b4725), rpoE leader peptide: site TGTTTATCCGCACAACAT and TGTTTAGTAAATTAAACA and ATGAATACTCTCCCTGAACA, experimental (RegulonDB)
